Mitophagy: A Bridge Linking HMGB1 and Parkinson’s Disease Using Adult Zebrafish as a Model Organism
Mitophagy: A Bridge Linking HMGB1 and Parkinson’s Disease Using Adult Zebrafish as a Model Organism. Khairiah Razali, et al. Brain Sci. 2023 Jul;13(7):1076. PMC10377498, F5

A gene network connecting mitophagy-associated and HMGB1-mediated inflammatory genes was generated with Pathway Studio® (https://mammalcedfx.pathwaystudio.com/). Each link is supported by at least one published reference. Description on color-coded arrows can be found in the legends located in the bottom-right corner.

Automatic matches of the figure's words to Homo sapiens gene names (unchecked): PRKN, TLR4, FIS1, HMGB1
